Organism: Homo sapiens
Source: PhosphoSitePlus regulatory sites

Modified sites with a known effect (13):
- S494 phosphorylation: HINSLTYsPFGDSPL | function: intracellular localization | note: as multiple sites (13PM) mutant | PMID 21335236
- S499 phosphorylation: TYSPFGDsPLFRNPM | function: intracellular localization | note: as multiple sites (13PM) mutant | PMID 21335236
- T529 phosphorylation: AAQKALTtPTHYKLT | function: intracellular localization | note: as multiple sites (13PM) mutant | PMID 21335236
- T536 phosphorylation: TPTHYKLtPRPATRV | function: intracellular localization | note: as multiple sites (13PM) mutant | PMID 21335236
- S568 phosphorylation: GLDDDEPsLANGAFM | function: intracellular localization | note: as multiple sites (13PM) mutant | PMID 21335236
- S591 phosphorylation: VLKNLNNsNLFSPVN | function: intracellular localization | note: as multiple sites (13PM) mutant | PMID 21335236
- S595 phosphorylation: LNNSNLFsPVNRDSE | function: intracellular localization | note: as multiple sites (13PM) mutant | PMID 21335236
- S606 phosphorylation: RDSENLAsPSEYPEN | function: intracellular localization | note: as multiple sites (13PM) mutant | PMID 21335236
- S636 phosphorylation: QQDGDEDsLVSHFYT | function: intracellular localization | note: as multiple sites (13PM) mutant | PMID 21335236
- T653 phosphorylation: IAKPIPQtPESAGNK | function: intracellular localization | note: as multiple sites (13PM) mutant | PMID 21335236
- S664 phosphorylation: AGNKHSNsNSVDDTI | function: intracellular localization | note: as multiple sites (13PM) mutant | PMID 21335236
- S822 phosphorylation: TSRCLIKsPDRLADI | domain Nucleoporin2 | function: intracellular localization | note: as multiple sites (13PM) mutant | PMID 21335236
- S861 phosphorylation: GSWVFKVsHFSKYGL | domain Nucleoporin2 | function: intracellular localization | note: as multiple sites (13PM) mutant | PMID 21335236

Protein: NUP98 (nucleoporin 98 and 96 precursor)
Protein type: Motility/polarity/chemotaxis; Nucleoporin
UniProt: P52948-2
